Candidate Homo sapiens genes, from OCR of the figure and alias matching: RASA3, RASA2, RASAL2, RASAL1, RASAL3, PEBP1, RPS6KA2, RPS6KA3, RPS6KA1, FOSL1, KSR2, KSR1, CNKSR1, MYC, SOS1, KRAS, HRAS, PTPN11, MAP2, MAP2K1, MAPK1, FOS, ETS1, JUN, ETS2, MDM2, ELK1, RASGRP2, RASGRP3, RASGRP4, RASGRP1, RASGRF2, RASGRF1, RAPGEF2, RAPGEF1, RCE1, ICMT, SPRY2, SPRY4, SPRY3, SPRY1, ERF, PEA15, PIN1, DUSP2, DUSP1, DUSP3, DUSP5, DUSP4, DUSP6, SCRIB, MRAS, PLXNB1, PTEN

Caption: Diagram of the RAS/RAF/MEK/ERK pathway showing the molecules considered in this study. The diagram is derived from the “RAS pathway v2.0” diagram curated by the RAS Initiative of the US National Cancer Institute, originally published by the National Cancer Institute (https://www.cancer.gov/sites/g/files/xnrzdm211/files/styles/cgov_enlarged/public/cgov_image/media_image/800/100/files/ras-pathway-enlarge.jpeg?h=4233ef75&itok=aJpyY4D- (accessed on 20 September 2022)). Solid lines with arrows represent activating signals. Dashed lines represent inhibitory signals. In bold are the pivotal molecules of the pathway: the RAS isoforms and the molecules of the ERK cascade. Shown in black but not bold are the other molecules of the extended pathway that are considered in the present study (direct activators or inhibitors of RAS and molecules involved in the feedback mechanisms of the pathway). In gray and in parentheses are some other important molecules not considered in the present study. Names separated by periods represent proteins that are believed to form physical complexes. The bracket connecting KSR1/2 to the RAF, MAP2K, and MAPK genes indicates a scaffolding function.
Paper: The Predictive and Prognostic Role of RAS–RAF–MEK–ERK Pathway Alterations in Breast Cancer: Revision of the Literature and Comparison with the Analysis of Cancer Genomic Datasets. Andrea Rocca, et al. Cancers (Basel). 2022 Nov;14(21):5306. PMC9653766, F1
Pathway figure: Predictive and Prognostic Role of RAS–RAF–MEK–ERK Pathway Alterations in Breast Cancer: Revision of the Literature and Comparison with the Analysis of Cancer Genomic Datasets
